The Notch intracellular domain has an RBPj-independent role during mouse hair follicular development
The Notch intracellular domain has an RBPj-independent role during mouse hair follicular development. Mustafa Turkoz, et al. J Invest Dermatol. ;136(6):1106-1115. PMC5036938, F1

(a). In the canonical Notch signaling pathway, ligand from cell #1 induces cleavage and RBPj dependent signal in cell #2. However, Ligand Back Signaling can occur concomitantly in cell #1 (black circle). RBPj-dependent activity, and γ-secretase dependent, RBPj-independent NICD signals (black circle) are also potentially functioning in cell #2. (b). Diagram of Notch1wt, N1CreERT and N1VG receptors. (c). N1CreERT receptor is activated by ligands, and thus can trigger LBS. X-gal staining of 4-OHT tamoxifen-injected N1CreERT Rosa26R/Rosa26R skin. Bars, 100 μm.
